Organism: Pelodictyon phaeoclathratiforme (strain DSM 5477 / BU-1)

Sub-pathway: L-glutamate 5-semialdehyde from L-glutamate
Step 2 of 2: Gamma-glutamyl phosphate reductase, gene proA (Ppha_1100), UniProt B4SG68, EC 1.2.1.41
  L-glutamate 5-semialdehyde + phosphate + NADP(+) = L-glutamyl 5-phosphate + NADPH + H(+) [RHEA:19541]
  Location: Cytoplasm
  Evidence for the pathway: by sequence model

Pathway: L-proline biosynthesis (amino-acid biosynthesis) in Pelodictyon phaeoclathratiforme (strain DSM 5477 / BU-1).
